IL-6/STAT3 signaling pathway in BE
Signaling Pathways in the Pathogenesis of Barrett’s Esophagus and Esophageal Adenocarcinoma. Ksenia Maslenkina, et al. Int J Mol Sci. 2023 Jun;24(11). PMC10253447, F5

The IL-6/STAT3 signaling pathway in BE. Blue arrows indicate the positive regulation of a signaling pathway

Possible Homo sapiens genes, matched automatically to the figure's text: IL6, IL6ST, LRPPRC, IL6R, JAK1, JAK2, JAK3, TYK2, STAT3, LRP8, MYC, VEGFA, VEGFB, VEGFC, VEGFD, PGF
